MNXR122447: reaction in the MetaNetX namespace

Reaction: 2 H(+) (MNXM1) + 2 tellimagrandin II (MNXM727913) + 2 H2O (WATER) = 2 1,2,3,4,6-pentakis-O-galloyl-beta-D-glucose (MNXM2901) + O2 (MNXM735438)
Mass and charge balanced.
EC numbers: 1.10.3

The same reaction in each source database:
- MetaCyc RXN-8719: 2 1,2,3,4,6-pentagalloylglucose + dioxygen => 2 tellimagrandin II + 2 H2O
- Rhea 62692: 2 1,2,3,4,6-pentakis-O-galloyl-beta-D-glucose + O2 = 2 tellimagrandin II + 2 H2O + 2 H(+)
- ModelSEED rxn42929: O2 + 2 Pentagalloyl-beta-D-glucose = 2 H2O + 2 Eugeniin
